SynGO synapse annotation of Hnrnpm
GO-CAM causal activity model. Organism: Mus musculus.
Rationale: The protein co-purifies with post-synaptic densities in a purification scheme starting from juvenile mouse hippocampus, and is identified by mass spectrometry. - The protein is listed in Sup.Table S12 tab "other fractions". 19/09/2018 Pim - Protein mentioned on row 3162 of Suppl.Table.12. Experimental description: "juvenile mouse hippocampus"
Gene products: Hnrnpm

Annotated activities:
1. activity of Hnrnpm [PMID 25211037]
   occurs in: synapse (part of hippocampal formation) [PMID 25211037]